Reaction: H2O + Phosphatidylethanolamine <-> Fatty acid + 1-Acyl-sn-glycero-3-phosphoethanolamine (SABIO-RK)